Organism: Escherichia coli O6:H1 (strain CFT073 / ATCC 700928 / UPEC)

Sub-pathway: chorismate from D-erythrose 4-phosphate and phosphoenolpyruvate
Step 1 of 7: Phospho-2-dehydro-3-deoxyheptonate aldolase, Trp-sensitive, gene aroH (c2100), UniProt Q8FH32, EC 2.5.1.54
  D-erythrose 4-phosphate + phosphoenolpyruvate + H2O = 7-phospho-2-dehydro-3-deoxy-D-arabino-heptonate + phosphate [RHEA:14717]
  Location: Cytoplasm
Step 2 of 7: 3-dehydroquinate synthase, gene aroB (c4159), UniProt Q8FCV7, EC 4.2.3.4
  7-phospho-2-dehydro-3-deoxy-D-arabino-heptonate = 3-dehydroquinate + phosphate [RHEA:21968]
  Cofactors: NAD(+), Co(2+), Zn(2+)
  Location: Cytoplasm
  Evidence for the pathway: by sequence model
Step 3 of 7: 3-dehydroquinate dehydratase, gene aroD (c2088), UniProt Q8FH42, EC 4.2.1.10
  3-dehydroquinate = 3-dehydroshikimate + H2O [RHEA:21096]
  Evidence for the pathway: by sequence model
Step 4 of 7: Shikimate dehydrogenase (NADP(+)), gene aroE (c4042), UniProt Q8FD18, EC 1.1.1.25
  shikimate + NADP(+) = 3-dehydroshikimate + NADPH + H(+) [RHEA:17737]
  Function: Involved in the biosynthesis of the chorismate, which leads to the biosynthesis of aromatic amino acids. Catalyzes the reversible NADPH linked reduction of 3-dehydroshikimate (DHSA) to yield shikimate (SA).
  Evidence for the pathway: by sequence model
Step 4 of 7: Quinate/shikimate dehydrogenase, gene ydiB (c2087), UniProt P0A6D6, EC 1.1.1.282
  L-quinate + NAD(+) = 3-dehydroquinate + NADH + H(+) [RHEA:22364]
  L-quinate + NADP(+) = 3-dehydroquinate + NADPH + H(+) [RHEA:18425]
  shikimate + NADP(+) = 3-dehydroshikimate + NADPH + H(+) [RHEA:17737]
  shikimate + NAD(+) = 3-dehydroshikimate + NADH + H(+) [RHEA:17741]
  Function: The actual biological function of YdiB remains unclear, nor is it known whether 3-dehydroshikimate or quinate represents the natural substrate. Catalyzes the reversible NAD-dependent reduction of both 3-dehydroshikimate (DHSA) and 3-dehydroquinate to yield shikimate (SA) and quinate, respectively. It can use both NAD or NADP for catalysis, however it has higher catalytic efficiency with NAD.
  Evidence for the pathway: by sequence model
Step 5 of 7: Shikimate kinase 1, gene aroK (c4160), UniProt P0A6D8, EC 2.7.1.71
  shikimate + ATP = 3-phosphoshikimate + ADP + H(+) [RHEA:13121]
  Cofactors: Mg(2+)
  Location: Cytoplasm
  Function: Catalyzes the specific phosphorylation of the 3-hydroxyl group of shikimic acid using ATP as a cosubstrate.
  Evidence for the pathway: by sequence model
Step 5 of 7: Shikimate kinase 2, gene aroL (c0495), UniProt P0A6E2, EC 2.7.1.71
  shikimate + ATP = 3-phosphoshikimate + ADP + H(+) [RHEA:13121]
  Cofactors: Mg(2+)
  Location: Cytoplasm
  Function: Catalyzes the specific phosphorylation of the 3-hydroxyl group of shikimic acid using ATP as a cosubstrate.
  Evidence for the pathway: by sequence model
Step 6 of 7: 3-phosphoshikimate 1-carboxyvinyltransferase, gene aroA (c1046), UniProt Q8FJB6, EC 2.5.1.19
  3-phosphoshikimate + phosphoenolpyruvate => 5-O-(1-carboxyvinyl)-3-phosphoshikimate + phosphate [RHEA:21256]
  Location: Cytoplasm
  Function: Catalyzes the transfer of the enolpyruvyl moiety of phosphoenolpyruvate (PEP) to the 5-hydroxyl of shikimate-3-phosphate (S3P) to produce enolpyruvyl shikimate-3-phosphate and inorganic phosphate.
  Evidence for the pathway: by sequence model
Step 7 of 7: Chorismate synthase, gene aroC (c2875), UniProt P63609, EC 4.2.3.5
  5-O-(1-carboxyvinyl)-3-phosphoshikimate = chorismate + phosphate [RHEA:21020]
  Cofactors: FMNH2
  Function: Catalyzes the anti-1,4-elimination of the C-3 phosphate and the C-6 proR hydrogen from 5-enolpyruvylshikimate-3-phosphate (EPSP) to yield chorismate, which is the branch point compound that serves as the starting substrate for the three terminal pathways of aromatic amino acid biosynthesis. This reaction introduces a second double bond into the aromatic ring system.
  Evidence for the pathway: by sequence model

Pathway: chorismate biosynthesis (metabolic intermediate biosynthesis) in Escherichia coli O6:H1 (strain CFT073 / ATCC 700928 / UPEC).
